Pathway: alpha-ribazole biosynthesis
Organism: Brucella anthropi (strain ATCC 49188 / DSM 6882 / CCUG 24695 / JCM 21032 / LMG 3331 / NBRC 15819 / NCTC 12168 / Alc 37) (Ochrobactrum anthropi)

Class: Nucleoside biosynthesis

Sub-pathway: alpha-ribazole from 5,6-dimethylbenzimidazole
Step 1 of 2: Nicotinate-nucleotide--dimethylbenzimidazole phosphoribosyltransferase, gene cobT (Oant_2360), UniProt A6X1H0, EC 2.4.2.21
  5,6-dimethylbenzimidazole + nicotinate beta-D-ribonucleotide = alpha-ribazole 5'-phosphate + nicotinate + H(+) [RHEA:11196]
  Function: Catalyzes the synthesis of alpha-ribazole-5'-phosphate from nicotinate mononucleotide (NAMN) and 5,6-dimethylbenzimidazole (DMB).
  Evidence for the pathway: by sequence model
